3-chloro-L-alanine chloride-lyase (deaminating; pyruvate-forming)
KEGG reaction R01032

Equation:
Cl- + Pyruvate + Ammonia <=> 3-Chloro-L-alanine + H2O

Compounds:
- H2O (C00001, H2O)
- Ammonia (C00014, NH3)
- Pyruvate (C00022, C3H4O3)
- Cl- (C00698, Cl)
- 3-Chloro-L-alanine (C02635, C3H6ClNO2)

Substrate-product pairs:
- Pyruvate / 3-Chloro-L-alanine (RC00426)

Comment:
- unclear reaction
